FLNC-AS1 (Homo sapiens): relations recorded in Comparative Toxicogenomics Database
This database curates links between chemicals and genes. Its gene-to-gene pairs are inferred by rule, often only because both genes are linked to the same chemical, so the cited papers may not show a direct effect.

FLNC-AS1 controls expression of FLNC [PMID 33656867].
FLNC-AS1 is affected by S-(1,2-dichlorovinyl)-L-cysteine [PMID 35811015]; hydroxyl [PMID 33656867]; lipopolysaccharide [PMID 35811015]; ozone [PMID 33656867].